Organism: Homo sapiens
Source: UniProt keyword, keyword

Members (743):
1. ABCA12, ABCA13, ABCA3, ABCA4, ABCB4, ABCC11, ABCG4, ACRBP, ACRV1, ACSBG1, ACTL7A, ACTL9, ACTRT1, ADA, ADAM10, ADAM15, ADCY8, AFTPH, AGFG1, AGTRAP, AKAP3, AMBRA1, AMPH, ANKRD27, ANKRD9, ANXA1, ANXA13, ANXA4, AOAH, AP1B1, AP1G1, AP1G2, AP1M1, AP1M2, AP1S1, AP1S2, AP1S3, AP3B1, AP3B2, AP3M1, AP3M2, AP3S1, AP3S2, APOLD1, APP, APPL1, APPL2, AQP11, AQP2, AQP5
2. AQP6, AQP7, ARC, ARCN1, ARFGEF2, ARFGEF3, ARHGAP21, ARHGAP30, ARHGEF2, ARL14, ARRB1, ARRB2, ARRDC4, ASTL, ASTN1, ASTN2, ATG14, ATG4B, ATG9A, ATM, ATP13A2, ATP2B1, ATP6AP1, ATP6AP2, ATP6V0A1, ATP6V0B, ATP6V0C, ATP6V0D1, ATP6V0E2, ATP6V1A, ATP6V1B2, ATP6V1C1, ATP6V1D, ATP6V1E1, ATP6V1F, ATP6V1G2, ATP6V1H, ATP8A1, ATP8B3, AUP1, AZIN2, B4GALNT2, BACE1, BAIAP2L2, BCL2L1, BECN1, BRSK1, BSN, BTBD8, C17orf75
3. C2CD5, C5AR1, C9orf72, CABS1, CACFD1, CADPS, CADPS2, CALCOCO2, CALR, CALY, CAMKV, CAPN11, CBARP, CCDC136, CCDC198, CCDC62, CCDC88A, CD46, CD82, CDK16, CEACAM1, CEP131, CEP290, CFAP119, CFAP65, CHGA, CHIC1, CHIC2, CHMP4A, CIDEB, CIMAP3, CIMIP4, CLIC4, CLINT1, CLIP1, CLK3, CLN3, CLTA, CLTB, CLTC, CLTCL1, CLU, CLVS1, CLVS2, CNST, COMMD1, COMMD7, COMMD9, COPA, COPB1
4. COPB2, COPE, COPG1, COPG2, COPS4, COPS5, COPZ1, COPZ2, CORO1A, CORO7, CPA3, CPB1, CPE, CPNE6, CT55, CTSL, CTSS, CUZD1, CYB561, CYB561D2, DAB2, DAPK2, DBH, DBNL, DCST1, DCST2, DEFA4, DEFA5, DEFA6, DENND1A, DENND1B, DENND1C, DENND4C, DGKI, DIPK2A, DISP3, DKKL1, DLD, DMXL2, DNAJC5, DNAJC6, DNASE1, DNM1, DNM1L, DNM2, DOC2A, DPP7, DSE, DTNBP1, DUSP16
5. DVL1, DVL2, DYNLT4, DYSF, EBP, ECE2, ECPAS, EEF1AKMT4-ECE2, ELANE, ENTPD4, ENTPD7, EPN2, EPN3, EQTN, ESD, EXOC3L1, FAM170B, FAM209B, FAM220A, FAM3C, FAM91A1, FASLG, FCHSD1, FES, FGFR1, FGFR2, FGFR3, FLRT1, FMN2, FMNL1, FNBP1, FNBP1L, FOLR1, FTH1, FTL, FYCO1, FZD6, GABARAP, GABARAPL1, GABARAPL2, GABARAPL3, GABRA1, GABRA2, GABRB2, GABRB3, GABRG2, GAD2, GAK, GBP1, GBP2
6. GBP5, GBP6, GBP7, GDE1, GGNBP2, GLIPR1L1, GNAS, GOLGA1, GP2, GPER1, GPR18, GPRC5A, GPRC5B, GPRC5C, GRAMD1A, GRIN2A, GRIP1, GRP, HAP1, HAX1, HCK, HCRT, HEATR5B, HERC3, HEXB, HIP1, HIP1R, HLA-DRA, HLA-DRB1, HLA-DRB3, HTR2A, HTT, HVCN1, HYAL3, ICA1, IFNGR2, IFT20, IFT74, IL15RA, IL33, IL4I1, INPP5B, IQCF1, IQSEC1, IRGM, IRGQ, IST1, ITPR1, ITPR2, ITPR3
7. ITSN1, IYD, IZUMO1, IZUMO3, JMY, KCNA1, KCNJ4, KCNK1, KCNQ1, KDELR1, KDELR2, KDELR3, KDR, KIAA1210, KIF1A, KIF1B, KIF21B, KIFC3, KLC1, KLHL12, LAMP2, LAMP3, LAMP5, LCN2, LGALS8, LGI3, LMBRD1, LRGUK, LRIG3, LRRK2, LY6K, LYZL4, MALRD1, MAP1LC3A, MAP1LC3B, MAP1LC3B2, MAP1LC3C, MAP6, MAPK15, MAPK8IP3, MARCHF1, MARCHF11, MARCHF3, MARCHF8, MCOLN1, MCOLN3, MCTP1, MEFV, MFF, MFGE8
8. MORN2, MORN3, MPEG1, MREG, MROH2B, MTMR4, MTOR, MYH9, MYO1C, MYO1E, MYO6, MYOC, MYOF, MYRIP, N4BP3, NBR1, NCOA4, NCSTN, NDE1, NECAP1, NECAP2, NEU1, NKD2, NLRP5, NMNAT2, NOSTRIN, NPC1L1, NPTX1, NPY, NRBF2, NSG1, NSG2, NTS, OCRL, OPRL1, OPTN, OSBP2, OTOF, OVGP1, PACSIN1, PACSIN2, PADI6, PAM, PANK1, PATE4, PCSK1, PCSK2, PCSK4, PDCD6, PDE6D
9. PDGFRB, PEF1, PENK, PHETA1, PHETA2, PHLDA1, PI4K2A, PICALM, PIK3C2A, PIK3C3, PIK3R4, PIKFYVE, PIP4P1, PIP4P2, PKD2, PKD2L1, PKDREJ, PLA2G10, PLA2G5, PLD4, PLEKHM1, PNLIPRP2, PPFIA3, PRG2, PRKACA, PRRT2, PRSS16, PRSS37, PTPN23, PTPRN, PTPRN2, PTPRS, RAB10, RAB11A, RAB11B, RAB11FIP1, RAB11FIP4, RAB11FIP5, RAB12, RAB13, RAB14, RAB20, RAB21, RAB22A, RAB23, RAB24, RAB25, RAB26, RAB2A, RAB2B
10. RAB30, RAB31, RAB32, RAB34, RAB35, RAB37, RAB38, RAB39A, RAB39B, RAB3A, RAB43, RAB5A, RAB6A, RAB6B, RAB7A, RAB7B, RAB8A, RAB8B, RAB9A, RAB9B, RABAC1, RABEP1, RABGAP1L, RACGAP1, RCBTB2, REEP6, RESP18, RGL4, RILP, RIN3, RINL, RNASEK, RND2, RNF112, RNF144A, RNF216, ROGDI, RPH3A, RPH3AL, RUBCNL, RUFY4, RUSC1, SAYSD1, SCAMP5, SCAP, SCG3, SCGN, SCIMP, SCN8A, SCNN1A
11. SCNN1B, SCYL2, SEC13, SEC23A, SEC23B, SEC23IP, SEC24A, SEC24B, SEC24C, SEC24D, SEC31A, SEC31B, SEMA4C, SEPTIN14, SEPTIN4, SEPTIN8, SERPINI1, SFTA2, SGK3, SGSM1, SH3BP4, SH3BP5, SH3GLB1, SH3KBP1, SIGMAR1, SLA2, SLC15A2, SLC17A5, SLC17A6, SLC17A7, SLC17A8, SLC17A9, SLC18A1, SLC18A2, SLC18A3, SLC18B1, SLC26A6, SLC2A8, SLC30A1, SLC30A2, SLC30A3, SLC30A5, SLC30A7, SLC30A8, SLC31A2, SLC32A1, SLC35D3, SLC35F1, SLC35G2, SLC39A13
12. SLC48A1, SLC4A8, SLC5A7, SLC6A17, SLC9A4, SLC9A8, SLC9A9, SLC9B2, SMAGP, SNAP29, SNAPIN, SNTB2, SNX15, SNX17, SNX18, SNX19, SNX21, SNX22, SNX24, SNX3, SNX33, SNX5, SNX6, SNX9, SOCS1, SORCS2, SORL1, SPACA1, SPACA3, SPACA4, SPACA6, SPACA7, SPACA9, SPACDR, SPAG17, SPAG8, SPAG9, SPATA1, SPATA16, SPESP1, SPINK2, SPIRE1, SPIRE2, SPRED2, SPRR2A, SPX, SQSTM1, SREBF1, SREBF2, SRGAP2
13. SSH2, STING1, STOM, STOML1, STS, STX17, STX1A, STXBP5, SUV39H1, SV2A, SV2B, SV2C, SVOP, SYBU, SYCN, SYN1, SYN3, SYNGR1, SYNGR2, SYNGR3, SYNPR, SYNRG, SYP, SYPL1, SYT1, SYT10, SYT11, SYT12, SYT2, SYT3, SYT4, SYT5, SYT6, SYT7, SYT8, SYT9, SYTL4, TAOK2, TAX1BP1, TBC1D17, TBC1D2, TBC1D21, TBC1D23, TBC1D24, TBC1D25, TBC1D5, TBC1D7, TCP11, TECPR1, TEKT3
14. TEPSIN, TEX101, TEX22, TEX264, TH, TICAM1, TLR1, TLR2, TLR6, TLR7, TLR9, TM9SF1, TMED10, TMED2, TMED3, TMED7, TMEM150B, TMEM163, TMEM184A, TMEM198, TMEM210, TMEM225, TMEM230, TMEM30A, TMEM35A, TMEM74, TMEM95, TMPRSS12, TNK2, TOR1A, TP53INP1, TP53INP2, TPRG1L, TRAF7, TRIM14, TRIM21, TRIM36, TRIM72, TRIM9, TRPM2, TRPM7, TSSK1B, TSSK4, TTC5, UBQLN1, UBQLN2, UBQLN4, ULK2, UNC93B1, UQCC1
15. USP6NL, UVRAG, VAMP1, VAMP2, VAMP7, VAMP8, VEZT, VGF, VIPAS39, VMA12, VMA21, VMA22, VOPP1, VPS11, VPS13A, VPS13B, VPS16, VPS18, VPS33A, VPS33B, VPS41, VTI1A, WASH2P, WASH3P, WASHC1, WDR11, WDR72, WDR81, WFS1, WHAMM, WIPF1, WIPI1, WLS, YIPF5, YKT6, ZDHHC13, ZDHHC17, ZFYVE21, ZG16, ZNRF1, ZPBP, ZPBP2, ZPLD1

Category: Cytoplasmic vesicle